PRKAB1, protein kinase, AMP-activated, beta 1 non-catalytic subunit (Homo sapiens)

Lipid-related gene in the LIPID MAPS Proteome Database (LMP000352). Gene ID 5564. UniProt Q9Y478.

Synonyms: AMPK; HAMPKb
Alternate names: 5'-AMP-activated protein kinase subunit beta-1;,AMPKb; AMPK beta 1; AMPK beta -1 chain; AMPK subunit beta-1; AMP-activated protein kinase beta subunit', "5'-AMP-activated protein kinase beta-1 subunit;,protein kinase, AMP-activated, noncatalytic, beta-1
Map Location: 12q24.1-q24.3
Summary: The protein encoded by this gene is a regulatory subunit of the AMP-activated protein kinase (AMPK). AMPK is a heterotrimer consisting of an alpha catalytic subunit, and non-catalytic beta and gamma subunits. AMPK is an important energy-sensing enzyme that monitors cellular energy status. In response to cellular metabolic stresses, AMPK is activated, and thus phosphorylates and inactivates acetyl-CoA carboxylase (ACC) and beta-hydroxy beta-methylglutaryl-CoA reductase (HMGCR), key enzymes involved in regulating de novo biosynthesis of fatty acid and cholesterol. This subunit may be a positive regulator of AMPK activity. The myristoylation and phosphorylation of this subunit have been shown to affect the enzyme activity and cellular localization of AMPK. This subunit may also serve as an adaptor molecule mediating the association of the AMPK complex. [provided by RefSeq, Jul 2008]
Function: Non-catalytic subunit of AMP-activated protein kinase (AMPK), an energy sensor protein kinase that plays a key role in regulating cellular energy metabolism. In response to reduction of intracellular ATP levels, AMPK activates energy-producing pathways and inhibits energy-consuming processes: inhibits protein, carbohydrate and lipid biosynthesis, as well as cell growth and proliferation. AMPK acts via direct phosphorylation of metabolic enzymes, and by longer-term effects via phosphorylation of transcription regulators. Also acts as a regulator of cellular polarity by remodeling the actin cytoskeleton; probably by indirectly activating myosin. Beta non-catalytic subunit acts as a scaffold on which the AMPK complex assembles, via its C-terminus that bridges alpha (PRKAA1 or PRKAA2) and gamma subunits (PRKAG1, PRKAG2 or PRKAG3).
Ptm: Phosphorylated when associated with the catalytic subunit (PRKAA1 or PRKAA2). Phosphorylated by ULK1; leading to negatively regulate AMPK activity and suggesting the existence of a regulatory feedback loop between ULK1 and AMPK. {ECO
Similarity: Belongs to the 5'-AMP-activated protein kinase beta subunit family.
Subunit: AMPK is a heterotrimer of an alpha catalytic subunit (PRKAA1 or PRKAA2), a beta (PRKAB1 or PRKAB2) and a gamma non- catalytic subunits (PRKAG1, PRKAG2 or PRKAG3). Interacts with FNIP1 and FNIP2. {ECO
KEGG pathways: AMPK signaling pathway; FoxO signaling pathway; Non-alcoholic fatty liver disease (NAFLD); Oxytocin signaling pathway
GO function: protein kinase activity (IDA)
GO process: cell cycle arrest (TAS); fatty acid biosynthetic process (IEA); insulin receptor signaling pathway (TAS); membrane organization (TAS); positive regulation of gene expression (IDA); protein heterooligomerization (IEA); protein phosphorylation (IDA); regulation of catalytic activity (IEA); signal transduction (TAS)
GO component: AMP-activated protein kinase complex (IEA); cytosol (TAS); nucleus (IEA)
Domains: Association with the SNF1 complex (ASC) domain; Immunoglobulin E-set